A biosynthetic gene cluster
Organism: Streptomyces griseus subsp. griseus NBRC 13350 (NCBI taxon 455632)
Biosynthetic class: other
Locus: AP009493.1, positions 607506-608793
Annotation: completeness unknown, quality questionable.

Genes, in cluster order
melC2-1 (SGR_527, BAG17356.1; 287 aa, - strand): putative tyrosinase
melC1-1 (SGR_528, BAG17357.1; 134 aa, - strand): putative tyrosinase co-factor protein. predicted role: biosynthetic; domains melC

References: PMID 18375553, PMID 18364359, PMID 18310036

This cluster makes melanin (MIBiG BGC0000911).

Compounds
melanin: C18H10N2O4, 318.0641 Da; SMILES CC1=C2C3=C(C4=CNC5=C(C(=O)C(=O)C(=C45)C3=CN2)C)C(=O)C1=O; database ids pubchem:6325610